A biosynthetic gene cluster
Organism: Streptomyces sp. (NCBI taxon 1931)
Biosynthetic class: PKS
Locus: LC495479.1, positions 1-54389. Evidence linking the locus to the compound: Knock-out studies; Heterologous expression; Enzymatic assays
Annotation: completeness unknown, quality questionable.

Genes, in cluster order
BBM95943.1 (216 aa, - strand): transposase
BBM95944.1 (359 aa, + strand): 5- methyltetrahydropteroyltriglutamtehomocysteineS- methyltransferase
BBM95945.1 (100 aa, + strand): antibiotic biosynthesis monooxygenase
BBM95946.1 (81 aa, - strand): hypothetical protein
sprD (BBM95947.1; 907 aa, + strand): LuxR family transcriptional regulator. predicted role: regulatory
sprE (BBM95948.1; 382 aa, - strand): acyl-CoA dehydrogenase. predicted role: biosynthetic, additional; domains Acyl-CoA_dh_N, Acyl-CoA_dh_M, Acyl-CoA_dh_1
sprF (BBM95949.1; 349 aa, - strand): F420-dependent oxidoreductase. predicted role: biosynthetic, additional
sprG (BBM95950.1; 253 aa, - strand): short chain dehydrogenase. predicted role: biosynthetic, additional; domain order PKS_KR
sprH (BBM95951.1; 347 aa, - strand): 3-oxoacyl-ACP synthase. predicted role: biosynthetic; domains ksIII
sprI (BBM95952.1; 205 aa, - strand): hypothetical protein
sprJ (BBM95953.1; 490 aa, - strand): MFS transporter protein. predicted role: transport
sprK (BBM95954.1; 134 aa, + strand): transcriptional regulator. predicted role: regulatory
sprL (BBM95955.1; 566 aa, + strand): acyl-CoA dehydrogenase. predicted role: biosynthetic, additional; domains Acyl-CoA_dh_M, Acyl-CoA_dh_1
sprM (BBM95956.1; 430 aa, + strand): cytochrome P450. predicted role: biosynthetic, additional; domains p450
sprN (BBM95957.1; 417 aa, + strand): cytochrome P450. predicted role: biosynthetic, additional; domains p450
sprO (BBM95958.1; 448 aa, + strand): crotonyl-CoA reductase. predicted role: biosynthetic, additional; domain order PKS_ER
sprP (BBM95959.1; 330 aa, + strand): 3-oxoacyl-ACP synthase III. predicted role: biosynthetic, additional; domains fabH
sprQ (BBM95960.1; 457 aa, + strand): crotonyl-CoA reductase. predicted role: biosynthetic, additional; domain order PKS_ER
sprR (BBM95961.1; 313 aa, + strand): 3-oxoacyl-ACP synthase III. predicted role: biosynthetic, additional; domains fabH
sprS (BBM95962.1; 301 aa, + strand): 3-hydroxybutyryl-CoA dehydrogenase. predicted role: biosynthetic, additional
sprA (BBM95963.1; 3006 aa, + strand): modular polyketide synthase. predicted role: biosynthetic; domain order PKS_KS(Hybrid-KS) - PKS_AT - ACP - PKS_KS(Modular-KS) - PKS_AT - PKS_DH - PKS_KR - PKS_PP
sprB (BBM95964.1; 1606 aa, + strand): modular polyketide synthase. predicted role: biosynthetic; domain order PKS_KS(Modular-KS) - PKS_AT - PKS_KR - PKS_PP - PKS_Docking_Cterm
sprC (BBM95965.1; 1859 aa, + strand): modular polyketide synthase. predicted role: biosynthetic; domain order PKS_Docking_Nterm - PKS_KS(Modular-KS) - PKS_AT - PKS_KR - PKS_PP - Thioesterase
sprT (BBM95966.1; 502 aa, + strand): monooxygenase. predicted role: biosynthetic, additional
sprU (BBM95967.1; 522 aa, + strand): acyl-CoA carboxylase. predicted role: biosynthetic, additional
BBM95968.1 (87 aa, + strand): hypothetical protein
BBM95969.1 (102 aa, - strand): IS1647-like transposase
BBM95970.1 (81 aa, + strand): hypothetical protein
BBM95971.1 (112 aa, + strand): hypothetical protein
BBM95972.1 (310 aa, + strand): oxidoreductase. predicted role: biosynthetic, additional
BBM95973.1 (192 aa, - strand): TetR family transcriptional regulator. predicted role: regulatory
BBM95974.1 (148 aa, + strand): membrane protein
BBM95975.1 (184 aa, - strand): NAD(P)H-dependent FMN reductase
BBM95976.1 (381 aa, - strand): monooxygenase. predicted role: other

References: PMID 31756295

This cluster makes scopranone A, scopranone B, scopranone C (MIBiG BGC0002558).

Compounds
scopranone A: SMILES CCC(CC)CC1=C(OC(C1=O)(CC)O)/C(=C/C)/CC; database ids npatlas:NPA023888, pubchem:132609428
scopranone B: SMILES CCC1C(=O)C(=C(O1)C(=CC)CC)CC(CC)CC; database ids npatlas:NPA023889
scopranone C: SMILES CCC(CC)CC1=C(OC(C1=O)(C(C)O)O)C(=CC)CC; database ids npatlas:NPA023890, pubchem:139591106